# rseD-rpoE-rseABC

Organism: Escherichia coli K-12 MG1655
Source: RegulonDB 14.5
Location: 2707322-2710164, reverse strand
Promoter sequences: the transcription start is the capital letter

Genes in order:
1. rseD (b4725): rpoE leader peptide
2. rpoE (b2573): RNA polymerase sigma factor RpoE
3. rseA (b2572): anti-sigma-E factor RseA
4. rseB (b2571): anti-sigma factor stabilizing protein RseB
5. rseC (b2570): regulatory protein RseC

Transcription units:
- rseD, rpoE, rseA, rseB, rseC, from promoter rpoEp1b (sigma70), start -229 from rseD, sequence acacgtcacatgaatgttcagggagagtattcattttctttgtttaatttactaaacatgGtttggtcagcatagcatcat; repressed by IHF. Weak evidence, PMID 9159522.
- rseD, rpoE, rseA, rseB, rseC, from promoter rseDp2 (sigma70), start -175 from rseD, sequence aacatggtttggtcagcatagcatcatgttgtgcggataaacacctgctattttaatattTgttacagttgctaaacacgc; activated by CRP-cyclic-AMP, NtrC-Pasp, RcsB-phosphorylated, GlrR-phosphorylated. Weak evidence, PMID 9159522, 36077106, 27629414, 29196655.
- rseD, rpoE, rseA, rseB, rseC, from promoter rseDp3 (sigma38), start -66 from rseD, sequence ttactggctggtggaggattaggtggtgaaataaaaaggccgttgggttactcttcaggcAgttaaatgggcatttctaca. Weak evidence, PMID 9159522, 27629414.
- rpoE, rseA, rseB, rseC, from promoter rpoEp5 (sigma70), start -153 from rpoE, sequence aatgggcatttctacacagataatgcgatgttcagattctgtagacttataatgatagatAatgatccgtctacagcatga. Weak evidence, PMID 9159522.
- rpoE, rseA, rseB, rseC, from promoter rpoEp (sigma24), start -75 from rpoE, sequence tgacaaacaaaaacagatgcgttacggaactttacaaaaacgagacactctaaccctttgCttgctcaaattgcagctaat; activated by DksA-ppGpp, ppGpp, DksA. Weak evidence, PMID 9159522, 19763168.
- rseD, rpoE, rseA, rseB, rseC, from promoter rseDp1 (sigma54), start -175 from rseD, sequence aacatggtttggtcagcatagcatcatgttgtgcggataaacacctgctattttaatattTgttacagttgctaaacacgc; activated by GlrR-phosphorylated, RcsB-phosphorylated, NtrC-Pasp, CRP-cyclic-AMP. Weak evidence, PMID 9159522, 27629414, 29196655.
- rpoE, rseA, rseB, rseC, from promoter rpoEp2a (sigma70), start -75 from rpoE, sequence tgacaaacaaaaacagatgcgttacggaactttacaaaaacgagacactctaaccctttgCttgctcaaattgcagctaat; activated by DksA, ppGpp, DksA-ppGpp. Weak evidence, PMID 9159522, 19763168.
- rseA, rseB, rseC, from promoter rseAp3 (sigma24), start -228 from rseA, sequence aagtggcggcgcgttgaaagaaatttcgaaccctgagaacttaatgttgtcagaagaactGagacagatagttttccgaac; activated by ppGpp, DksA, DksA-ppGpp. Weak evidence, PMID 16336047, 9159522.
- rseD, rpoE, rseA, rseB, rseC, from promoter rseDp4, start -22 from rseD, sequence gggttactcttcaggcagttaaatgggcatttctacacagataatgcgatgttcagattcTgtagacttataatgatagat; repressed by CpxR-phosphorylated. Weak evidence, PMID 7889935, 9159522, 19763168.
